COX-2-PGE2 signalling pathway in RCC
Arachidonic acid metabolism as a therapeutic target in AKI-to-CKD transition. Xiao-Jun Li, et al. Front Pharmacol. 2024;15(NA). PMC10957658, F3

The COX-2-PGE2 signalling pathway in RCC. In the tumour microenvironment, PGE2 is involved in the regulation of a variety of signalling pathways, such as PKA, PI3K/Akt and Src-STAT3. PKA: protein kinase A; STAT3: signal transducer and activator of transcription 3

Automatic matches of the figure's words to Homo sapiens gene names (unchecked): SRC, STAT3, RAP1GAP
